Text mining of the figure suggests these Homo sapiens genes: EGFR, CRYBA1, RPE
Text mining of the figure suggests these Mus musculus genes: Egfr, Ba3, Cryba1, Rpe

Caption: a A model showing the possible role of βA3/A1-crystallin in the PITPβ/PLCγ signaling axis and PI(4,5)P2 and PI(3,4,5)P3 turnover, and consequently in EGFR activation and internalization. Top: RPE cells lacking βA3/A1-crystallin have increased PLCγ1 and PKC activity, which leads to decreased PI(4,5)P2. EGFR activation is inhibited by the PI(4,5)P2 deficiency and activated PKC through a negative feedback loop. Bottom: overexpression of βA3/A1-crystallin attenuated phosphorylated PLCγ1, possibly by influencing PITPβ activity. The PI(4,5)P2 level may be temporarily increased. Having sufficient PI(4,5)P2 promotes EGFR activation. On the other hand, decreased PKC activity may not affect EGFR dimerization. Due to the activation of EGFR, more PI(4,5)P2 was converted to PI(3,4,5)P3 because of the activation of AKT by PI3K, which may subsequently lead to PI(3,4,5)P3 upregulation and PI(4,5)P2 downregulation. b Cartoon depicting the pathway initiated by the βA3/A1-crystallin deficiency leading to RPE apical surface disruption and impaired EGFR endocytosis. Loss of functional βA3/A1-crystallin prevents its interaction with PITPβ causing a modification of PIP metabolism that eventually impairs both EGFR endocytosis and ezrin phosphorylation, thereby altering the actin cytoskeleton and affecting RPE cell polarity.
Paper: βA3/A1-crystallin regulates apical polarity and EGFR endocytosis in retinal pigmented epithelial cells. Peng Shang, et al. Commun Biol. 2021;4:850. PMC8266859, F8
Pathway figure: Possible role of BA3/A1-crystallin in the EGFR signaling network and RPE polarity
